Spirolucidine
KEGG compound C09903

## Properties
  Formula: C30H49N3O2
  Exact mass: 483.3825
  Mol weight: 483.73

## Cross-references
  CAS: 89647-79-0
  PubChem: 12089
  KNApSAcK: C00001959
  NIKKAJI: J2.771.358K
